Automatic matches of the figure's words to Homo sapiens gene names (unchecked): GSK3B, UCA1, REL, SOX2, E2F4, EZH2, LNC-LBCS, TET1, XIST, SMAD4, DGCR5, HNRNPL, CCL2
Automatic matches of the figure's words to Mus musculus gene names (unchecked): Gsk3b, Rel, Sox2, E2f4, Ezh2, Ve, Tet1, Xist, Smad4, Dgcr5, Hnrnpl, Ccl2

Caption: LncRNAs that interact with proteins in BC. (A) UCA1 interacts with C/EBPα. (B) Lnc-LBCS directly binds to hnRNPK and EZH2, and inhibits SOX2 transcription. (C) XIST-TET1-p53 pathway in BC. (D) DGCR5 promotes P21 transcription by interacting with ARID1A. (E) LSINCT5 promotes tumor progression by interacting with NCYM, and inhibiting GSK3β activity and promoting Wnt/β-catenin signaling activation. (F) GAS5 inhibits EZH2 transcription by interacting with E2F4. (G) AWPPH promotes cell proliferation, autophagy, and migration through binding to SMAD4 via EZH2. P indicates the promoter. (H) LNMAT1 regulates CCL2 expression through interacting with hnRNPL.
Paper: Role of Long Non-coding RNAs on Bladder Cancer. Hui-Jin Li, et al. Front Cell Dev Biol. 2021;9:672679. PMC8371405, F3
Pathway figure: Long Non-coding RNAs on Bladder Cancer
